polyhydroxybutanoate biosynthesis

Source: MetaCyc pathway diagram

Processes:
1. 2 acetyl-CoA <=> coenzyme A + acetoacetyl-CoA
   catalysed by: PhaA; Erg10; mitochondrial acetyl-CoA acetyltransferase (needs or is activated by K+ [mitochondrial matrix], Na+ [mitochondrial matrix]); acetyl-CoA C-acetyltransferase; AtoB (inhibited by acetoacetyl-CoA); acetoacetyl-CoA thiolase; BktB; cytosolic acetyl-CoA acetyltransferase; acetyl-CoA acetyltransferase; PhbA; MvaE (inhibited by coenzyme A); Thl (inhibited by butanoyl-CoA, iodoacetamide, ATP, coenzyme A, 5,5'-dithio-bis-2-nitrobenzoate)
2. H+ + acetoacetyl-CoA + NADPH => (3R)-3-hydroxybutanoyl-CoA + NADP+
   catalysed by: PhbB; PhaB; 3-hydroxybutyryl-CoA dehydrogenase (inhibited by p-chloromercuribenzoate)
3. (3R)-3-hydroxybutanoyl-CoA + poly-3-hydroxybutanoate => poly-3-hydroxybutanoate + coenzyme A
   catalysed by: PhbC; YdcS [outer membrane-bounded periplasmic space]

Identifier: PWY1-3
